Equation: GDP-beta-L-galactose + alpha-D-glucose 1-phosphate = beta-L-galactose 1-phosphate + GDP-alpha-D-glucose
Participants:
- GDP-beta-L-galactose [GDP-β-L-galactose(2−)]: CHEBI:61454; formula C16H23N5O16P2, charge -2; SMILES Nc1nc2c(ncn2[C@@H]2O[C@H](COP(=O)([O-])OP(=O)([O-])O[C@H]3O[C@@H](CO)[C@@H](O)[C@@H](O)[C@@H]3O)[C@@H](O)[C@H]2O)c(=O)[nH]1
- alpha-D-glucose 1-phosphate [α-D-glucose 1-phosphate(2−)]: CHEBI:58601; formula C6H11O9P, charge -2; SMILES O=P([O-])([O-])O[C@H]1O[C@H](CO)[C@@H](O)[C@H](O)[C@H]1O
- beta-L-galactose 1-phosphate [β-L-galactose 1-phosphate(2−)]: CHEBI:75522; formula C6H11O9P, charge -2; SMILES O=P([O-])([O-])O[C@H]1O[C@@H](CO)[C@@H](O)[C@@H](O)[C@@H]1O
- GDP-alpha-D-glucose [GDP-α-D-glucose(2−)]: CHEBI:62230; formula C16H23N5O16P2, charge -2; SMILES Nc1nc2c(ncn2[C@@H]2O[C@H](COP(=O)([O-])OP(=O)([O-])O[C@H]3O[C@H](CO)[C@@H](O)[C@H](O)[C@H]3O)[C@@H](O)[C@H]2O)c(=O)[nH]1
Reaction SMILES (left to right): NC1=NC2=C(/N=C\N2[C@@H]2O[C@H](COP(=O)([O-])OP(=O)([O-])O[C@H]3O[C@@H](CO)[C@@H](O)[C@@H](O)[C@@H]3O)[C@@H](O)[C@H]2O)C(=O)N1.O=P([O-])([O-])O[C@H]1O[C@H](CO)[C@@H](O)[C@H](O)[C@H]1O>>O=P([O-])([O-])O[C@H]1O[C@@H](CO)[C@@H](O)[C@@H](O)[C@@H]1O.NC1=NC2=C(/N=C\N2[C@@H]2O[C@H](COP(=O)([O-])OP(=O)([O-])O[C@H]3O[C@H](CO)[C@@H](O)[C@H](O)[C@H]3O)[C@@H](O)[C@H]2O)C(=O)N1
Status: approved, chemically balanced.

Literature: PMID:17485667

Enzyme classification: EC 2.7.7.69, GDP-L-galactose/GDP-D-glucose: hexose 1-phosphate guanylyltransferase
Gene Ontology function: GO:0010472 GDP-galactose:glucose-1-phosphate guanylyltransferase activity
Cross-references: MetaCyc RXN4FS-13
Rhea entry RHEA:65712.
